Organism: Pseudomonas paraeruginosa PA7
EC: 4.1.1.11
Copies in the complex: 8

## Function
Catalyzes the pyruvoyl-dependent decarboxylation of aspartate to produce beta-alanine.

## Reactions catalysed
L-Aspartic acid + Hydrogen Ion => Carbon dioxide + β-Alanine

Enzyme or complex: aspartate 1-decarboxylase (Aspartate 1-decarboxylase, panD, UniProt A6VCI7)